Pathway figure: ErbB/PI3K pathway regulation by miR-326
Paper: MicroRNA-326 Functions as a Tumor Suppressor in Breast Cancer by Targeting ErbB/PI3K Signaling Pathway. Zahra Ghaemi, et al. Front Oncol. 2019;9:653. PMC6682688, Figure 5
Automatic matches of the figure's words to Homo sapiens gene names (unchecked): ERBB2, ERBB3, AKT1, AKT3, AKT2, MDM2, BAD, MTOR, GSK3B, CCND2, MYC, VEGFA

Caption: Schematic representation of ErbB/PI3K pathway regulation by miR-326. In this model, miR-326 by targeting the ErbB2, ErbB3, and AKT transcripts, results in reduced PI3K signaling pathway activity which in turn, affects the biological process of cells, including proliferation, apoptosis, invasion, and migration.
